MNXR117273: RXN-11983.c

Reaction: 8-methyltetraphene-1,5,6,11,12-pentol + O2 = dehydrorabelomycin + H2O2
Mass and charge balanced.
Compounds:
- 8-methyltetraphene-1,5,6,11,12-pentol (MNXM10451; metacycM:CPD-12951), C19H14O5, charge 0, SMILES CC1=CC2=C(C(O)=C1)C1=C(O)C3=CC=CC(O)=C3C(O)=C1C(O)=C2
- O2 (MNXM735438; chebi:15379), O2, charge 0, SMILES O=O
- dehydrorabelomycin (MNXM5118; chebi:31461), C19H12O5, charge 0, SMILES CC1=CC2=CC(O)=C3C(=O)C4=C(C=CC=C4O)C(=O)C3=C2C(O)=C1
- H2O2 (MNXM732620; chebi:16240), H2O2, charge 0, SMILES [H]OO[H]

The same reaction in each source database:
- MetaCyc RXN-11983: 8-methyltetraphene-1,5,6,11,12-pentol + dioxygen => dehydrorabelomycin + hydrogen peroxide
- ModelSEED rxn22291 (RXN-11983.c): O2 + 8-methyltetraphene-1,5,6,11,12-pentol = H2O2 + Dehydrorabelomycin
